Orai2 (MGI:MGI:2443195)
Organism: Mus musculus
Type: Gene Ontology causal activity model

Other statements:
- Orai2 (located in membrane) [direct assay: PMID 17343823]